MNXR116051: 5-methyltetrahydrofolate:corrinoid/iron-sulfur protein Co-methyltransferase

Reaction: a 5-methyltetrahydrofolate (MNXM1101162) + a [Co(I) corrinoid Fe-S protein] (MNXM147400) = a tetrahydrofolate (MNXM13027) + a [methyl-Co(III) corrinoid Fe-S protein] (MNXM8875)
Not balanced or not checked.
Compounds:
- a 5-methyltetrahydrofolate (MNXM1101162; metacycM:5-METHYL-THF-GLU-N), C20H23N7O5*, charge -1, SMILES [*]C(=O)CC[C@H](NC(=O)C1=CC=C(NC[C@H]2CNC3=C(C(=O)NC(N)=N3)N2C)C=C1)C(=O)[O-]
- a [Co(I) corrinoid Fe-S protein] (MNXM147400; metacycM:CoI-Corrinoid-Fe-S-proteins), C67H95CoN16O16P*2, charge 1, SMILES [*]N[C@@H](CC1=CNC=[NH+]1)C([*])=O.COC1=CC=C2C(=C1)[NH+]=CN2[C@H]1O[C@H](CO)[C@@H](OP(=O)([O-])O[C@H](C)CNC(=O)CC[C@@]2(C)C3=C(C)C4=[N+]5C(=CC6=[N+]7C(=C(C)C8=[N+]9[C@@](C)([C@@H]([C@@H]2CC(N)=O)N3[Co-3]579)[C@@](C)(CC(N)=O)[C@@H]8CCC(N)=O)[C@@](C)(CC(N)=O)[C@@H]6CCC(N)=O)C(C)(C)[C@@H]4CCC(N)=O)[C@H]1O
- a tetrahydrofolate (MNXM13027; metacycM:THF-GLU-N), C19H21N7O5*, charge -1, SMILES [*]C(=O)CC[C@H](NC(=O)C1=CC=C(NC[C@H]2CNC3=C(N2)C(=O)NC(N)=N3)C=C1)C(=O)[O-]
- a [methyl-Co(III) corrinoid Fe-S protein] (MNXM8875; metacycM:Methylated-corrinoid-Fe-S-Proteins), C68H98CoN16O16P*2, charge 2, SMILES [*]N[C@@H](CC1=CNC=[NH+]1)C([*])=O.COC1=CC=C2C(=C1)[NH+]=CN2[C@H]1O[C@H](CO)[C@@H](OP(=O)([O-])O[C@H](C)CNC(=O)CC[C@@]2(C)C3=C(C)C4=[N+]5C(=CC6=[N+]7C(=C(C)C8=[N+]9[C@@](C)([C@@H]([C@@H]2CC(N)=O)N3[Co-2]579C)[C@@](C)(CC(N)=O)[C@@H]8CCC(N)=O)[C@@](C)(CC(N)=O)[C@@H]6CCC(N)=O)C(C)(C)[C@@H]4CCC(N)=O)[C@H]1O
EC numbers: 2.1.1.258 (5-methyltetrahydrofolate:corrinoid/iron-sulfur protein Co-methyltransferase)

The same reaction in each source database:
- MetaCyc METHCOCLTH-RXN: a [methyl-Co(III) corrinoid Fe-S protein] + a tetrahydrofolate <= a [Co(I) corrinoid Fe-S protein] + a 5-methyltetrahydrofolate + H+
